# fampridine
Type: synthetic organic, approved drug

Targets:
1. Kir7.1 [KCNJ13] (channel blocker, antagonist; human; PMID 9620703)
2. Kv1.2 [Kcna2] (channel blocker, pore blocker; pKd 3.2; rat; PMID 7517498)
3. Kv1.4 [Kcna4] (channel blocker, non-selective; pIC50 1.9; rat; PMID 2555158)
4. Kv1.5 (channel blocker; pIC50 4.3; PMID 8508531)
5. Kv1.5 [KCNA5] (channel blocker, pore blocker; pKd 3.6; human; PMID 7517498)
6. Kv1.7 [Kcna7] (channel blocker, non-selective; pIC50 3.6; mouse; PMID 9488722)
7. Kv1.7 [Kcna7] (channel blocker, pore blocker; pKd 3.8; mouse; PMID 16801386)
8. Kv1.8 [KCNA10] (channel blocker, non-selective; pIC50 2.8; human; PMID 10836990)
9. Kv2.1 [Kcnb1] (channel blocker, pore blocker; pIC50 3.3; rat; PMID 8301258)
10. Kv2.2 [KCNB2] (channel blocker, non-selective; pIC50 2.8; human; PMID 9612272)
11. Kv3.1 [Kcnc1] (channel blocker, non-selective; pIC50 4.5; mouse; PMID 7517498)
12. Kv3.2 [Kcnc2] (channel blocker, non-selective; pIC50 4.6; rat; PMID 11790809)
13. Kv3.3 [Kcnc3] (channel blocker; pIC50 2.9; rat; PMID 1381835)
14. Kv4.1 [KCND1] (channel blocker, non-selective; pIC50 2.0; human; PMID 10729221)
15. Kv4.1 [Kcnd1] (channel blocker; pIC50 2.0; mouse; PMID 11805342)
16. Kv4.2 [Kcnd2] (channel blocker; pIC50 2.3; mouse; PMID 16317109)
17. Kv4.3 [Kcnd3] (channel blocker; pIC50 2.4; mouse; PMID 17016508)
18. TRPV2 [Trpv2] (channel blocker, inhibition; mouse; PMID 17673572)